Cytochrome P450 11B2 (Cytochrome P450 11B2, mitochondrial, CYP11B2, UniProt P19099)

Organism: Homo sapiens
Cofactors: Heme
EC: 1.14.15.4; 1.14.15.5

Function
Preferentially catalyzes the conversion of 11-deoxycorticosterone to aldosterone via corticosterone and 18-hydroxycorticosterone.

Reactions catalysed
18-Hydroxycorticosterone + Oxygen + Reduced adrenal ferredoxin => Aldosterone + 2 Water + Oxidized adrenal ferredoxin
Progesterone + Oxygen + Reduced adrenal ferredoxin => 11b-Hydroxyprogesterone + Water + Oxidized adrenal ferredoxin
Deoxycorticosterone + Reduced adrenal ferredoxin + Oxygen + 2 Hydrogen => Corticosterone + Water + Oxidized adrenal ferredoxin
Corticosterone + Oxygen + Reduced adrenal ferredoxin => 18-Hydroxycorticosterone + Water + Oxidized adrenal ferredoxin

Reactions it takes part in
2 Hydrogen Ion + Oxygen + 2 Reduced adrenal ferredoxin + Cytochrome P450 11B2 => Aldosterone + 2 Oxidized adrenal ferredoxin + Water

Regulation
Type-1 angiotensin II receptor activates (+) Cytochrome P450 11B2